Increased, Thyroid-stimulating hormone (TSH) leads to Increase, Hypertrophy and proliferation (follicular cell)
Key event relationship 2424, AOP-Wiki
Upstream event: Increased, Thyroid-stimulating hormone (TSH)
Downstream event: Increase, Hypertrophy and proliferation (follicular cell)

Taxa (evidence): Rattus norvegicus

Part of:
- Inhibition of iodide pump activity leading to follicular cell adenomas and carcinomas (in rat and mouse) (AOP 110)
- Inhibition of thyroid peroxidase leading to follicular cell adenomas and carcinomas (in rat and mouse) (AOP 119)
- Enhanced hepatic clearance of thyroid hormones leading to thyroid follicular cell adenomas and carcinomas in the rat and mouse (AOP 162)